Organism: Cupriavidus taiwanensis (strain DSM 17343 / BCRC 17206 / CCUG 44338 / CIP 107171 / LMG 19424 / R1) (Ralstonia taiwanensis (strain LMG 19424))

Sub-pathway: pyridoxine 5'-phosphate from D-erythrose 4-phosphate
Step 5 of 5: Pyridoxine 5'-phosphate synthase, gene pdxJ (RALTA_A2053), UniProt B3R1Z6, EC 2.6.99.2
  3-amino-2-oxopropyl phosphate + 1-deoxy-D-xylulose 5-phosphate = pyridoxine 5'-phosphate + phosphate + 2 H2O + H(+) [RHEA:15265]
  Location: Cytoplasm
  Evidence for the pathway: by sequence model

Pathway: pyridoxine 5'-phosphate biosynthesis (cofactor biosynthesis) in Cupriavidus taiwanensis (strain DSM 17343 / BCRC 17206 / CCUG 44338 / CIP 107171 / LMG 19424 / R1) (Ralstonia taiwanensis (strain LMG 19424)).
